MetaCyc pathway: pyrimidine deoxyribonucleotides de novo biosynthesis III

10 reactions in ModelSEED biochemistry, ordered through shared intermediates.

1. rxn00408 | CTP phosphohydrolase | H2O + CTP => Phosphate + H+ + CDP | EC 3.6.1.15, 3.6.1.5; dG'0 -6.7 +/- 1.5 kcal/mol (dGPredictor)
2. rxn01673 | ATP:dCDP phosphotransferase | ATP + dCDP <=> ADP + dCTP | EC 2.7.4.6; dG'0 -0.3 +/- 1.5 kcal/mol (dGPredictor)
3. rxn01678 | ATP:dUDP phosphotransferase | ATP + dUDP <=> ADP + dUTP | EC 2.7.4.6; dG'0 -0.3 +/- 1.5 kcal/mol (dGPredictor)
4. rxn01519 | dUTP nucleotidohydrolase | H2O + dUTP => PPi + H+ + dUMP | EC 3.6.1.19, 3.6.1.23; dG'0 -9.5 +/- 1.6 kcal/mol (dGPredictor)
5. rxn04464 | 5,10-methylenetetrahydrofolate,NADPH:dUMP C-methyltransferase | 5-10-Methylenetetrahydrofolate + dUMP + FADH2 => FAD + Tetrahydrofolate + dTMP | EC 2.1.1.148
6. rxn01513 | ATP:dTMP phosphotransferase | ATP + dTMP <=> ADP + dTDP | EC 2.7.4.12, 2.7.4.13, 2.7.4.9; dG'0 -0.2 +/- 0.0 kcal/mol (openTECR)
7. rxn01512 | ATP:dTDP phosphotransferase | ATP + dTDP <=> ADP + TTP | EC 2.7.4.6; dG'0 -0.3 +/- 1.5 kcal/mol (dGPredictor)
8. rxn19277 | CDPREDUCT-RXN.c | H2O + dCDP + Ox-Thioredoxin <=> CDP + Red-Thioredoxin | EC 1.17.4.1
9. rxn27415 | UDPREDUCT-RXN.c | H2O + dUDP + Ox-Thioredoxin <=> UDP + Red-Thioredoxin | EC 1.17.4.1
10. rxn47037 | unnamed reaction | NADPH + H+ + dUMP + METHYLENE-THF-GLU-N <=> NADP + dTMP + THF-GLU-N | EC 2.1.1.148

Classes: Pyrimidine Deoxyribonucleotide De Novo Biosynthesis; Pyrimidine Nucleotide De Novo Biosynthesis; 2'-Deoxyribonucleotide Biosynthesis; Pyrimidine Nucleotide Biosynthesis; Nucleoside and Nucleotide Biosynthesis; Metabolic Clusters